Protein: ATAT1 (alpha tubulin acetyltransferase 1)
Species: Homo sapiens
Database: PhosphoSitePlus regulatory sites
Protein type: ACETYLTRANSFERASE; Acetyltransferase; EC 2.3.1.108
UniProt: Q5SQI0

Modified sites with a known effect (3):
- S237 phosphorylation: GDIKPYSsSDREFLK | function: acetylation; enzymatic activity, induced | process: cell growth, inhibited | PMID 29703898
- S315 phosphorylation: LAADPGGsPAQRRRT | function: molecular association, regulation; intracellular localization | protein binding: 14-3-3 beta (induced); 14-3-3 zeta (induced); 14-3-3 epsilon (induced); 14-3-3 gamma (induced) | PMID 36222836
- T322 phosphorylation: SPAQRRRtRGTPPGL | function: molecular association, regulation; intracellular localization | protein binding: 14-3-3 beta (induced); 14-3-3 zeta (induced); 14-3-3 epsilon (induced); 14-3-3 gamma (induced); KPNA4 (disrupted); KPNA6 (disrupted); KPNA2 (disrupted) | PMID 36222836
